Organism: Homo sapiens

Regulation collected from pathway and interaction resources:
1. Binding partners, no direction known: APP [HINT, InnateDB; PMID 21244100, 21832049]; GFI1B [HPRD, SPIKE; PMID 16713569]

Intercellular roles and location: intracellular

Target: PDZD4
Identifier: Q76G19
Protein name: PDZ domain-containing protein 4